aldoxime degradation

3 reactions in ModelSEED biochemistry, ordered through shared intermediates.

1. R312-RXN.c (rxn20709): E-pyridine-3-aldoxime => H2O + 3-cyanopyridine. EC 4.2.1.-
2. 3-cyanopyridine hydratase (rxn20285): H2O + 3-cyanopyridine <=> Nicotinamide. EC 4.2.1.84
3. Nicotinamide amidohydrolase (rxn00938): H2O + Nicotinamide <=> NH3 + Niacin. EC 3.5.1.19, 3.5.1.4

Classes: Aromatic Compound Degradation; Degradation/Utilization/Assimilation